Organism: Homo sapiens

Regulation collected from pathway and interaction resources:
1. E2F4 (Transcription factor E2F4) regulates transcription of [this gene product] [HTRIdb; PMID 17531812]

Intercellular roles and location: cell surface, plasma membrane, receptor, transmembrane

Target: OR2A1
Identifier: Q8NGT9
Protein name: Olfactory receptor 2A1/2A42